Drug: Trichloromonofluoromethane (NF)
KEGG drug D06220
Also called: Freon 11 (TN)

Properties:
  Formula: CCl3F
  Exact mass: 135.9050
  Mol weight: 137.36

Efficacy:
  Pharmaceutic aid (aerosol propellant)

Cross-references:
  CAS: 75-69-4
  PubChem: 47207878
  LigandBox: D06220
  NIKKAJI: J1.461C
